Candidate Homo sapiens genes, from OCR of the figure and alias matching: CDK2, ATM, ATR, BID, BAD, CASP9, CASP3, PERP, PTEN, TSC2, MDM2, SIAH1

Caption: Enriched DGEs in the p53 signaling pathway The DGSs included in the CG vs HS groups, and CG vs HR groups are shown. Green, DGSs existing in only one pairwise comparison group; Red, DEGs existing in any two pairwise comparison groups. (For interpretation of the references to color in this figure legend, the reader is referred to the Web version of this article.)
Paper: Transcriptomics analysis reveals candidate genes and pathways for susceptibility or resistance to Singapore grouper iridovirus in orange-spotted grouper (Epinephelus coioides). Min Yang, et al. Dev Comp Immunol. 2019 Jan;90:70-79. PMC7102672, F6
Pathway figure: Enriched DGEs in the p53 signaling pathway The DGSs included in the CG vs HS groups, and CG vs HR groups are shown
